MNXR106113: Resistance-Nodulation-Cell Division (RND)

Reaction: hydrogencarbonate [side 1] + 2,4-dinitrophenyl-S-glutathione [side 1] + prostaglandin E2 [side 2] = hydrogencarbonate [side 2] + 2,4-dinitrophenyl-S-glutathione [side 2] + prostaglandin E2 [side 1]
Mass and charge balanced. Transport between compartments.
Compounds:
- hydrogencarbonate (MNXM1094693; chebi:17544), CHO3, charge -1, SMILES [H]OC(=O)[O-]
- 2,4-dinitrophenyl-S-glutathione (MNXM1101886; chebi:133977), C16H18N5O10S, charge -1, SMILES [NH3+][C@@H](CCC(=O)N[C@@H](CSC1=C([N+](=O)[O-])C=C([N+](=O)[O-])C=C1)C(=O)NCC(=O)[O-])C(=O)[O-]
- prostaglandin E2 (MNXM661; chebi:606564), C20H31O5, charge -1, SMILES CCCCC[C@H](O)/C=C/[C@H]1[C@H](O)CC(=O)[C@@H]1C/C=C\CCCC(=O)[O-]
EC numbers: 2.A.60.1.14

The same reaction in each source database:
- BiGG r2216 (Resistance-Nodulation-Cell Division (RND)): Bicarbonate [extracellular] + Prostaglandin E2 [cytosol] + S-glutathionyl-2-4-dinitrobenzene [extracellular] = Bicarbonate [cytosol] + Prostaglandin E2 [extracellular] + S-glutathionyl-2-4-dinitrobenzene [cytosol]
- VMH r2216: Bicarbonate [cytosol] + prostaglandin E2(1-) [extracellular] + 1-(S-Glutathionyl)-2,4-Dinitrobenzene [cytosol] => Bicarbonate [extracellular] + prostaglandin E2(1-) [cytosol] + 1-(S-Glutathionyl)-2,4-Dinitrobenzene [extracellular]
